Type 2 receptor (serine/threonine kinase receptors)
Organism: Homo sapiens
Source: HPMR, subsubclass

Members (5):
1. ACVR2A, ACVR2B, AMHR2, BMPR2, TGFBR2